adenosylcobinamide kinase
Rhea reaction RHEA:15765

Enzyme classification: EC 2.7.1.156, adenosylcobinamide kinase
Equation: adenosylcob(III)inamide + GTP = adenosylcob(III)inamide phosphate + GDP + H(+)
Left side:
- adenosylcob(III)inamide [adenosylcobinamide]: CHEBI:2480; formula C58H84CoN16O11, charge 1; SMILES CC1=C2N3[C@H]([C@H](CC(N)=O)[C@@]2(C)CCC(=O)NC[C@@H](C)O)[C@]2(C)[N+]4=C(C(C)=C5[N+]6=C(C=C7[N+](=C1[C@@H](CCC(N)=O)C7(C)C)[Co-2]364C[C@H]1O[C@@H](n3cnc4c(N)ncnc43)[C@H](O)[C@@H]1O)[C@@H](CCC(N)=O)[C@]5(C)CC(N)=O)[C@@H](CCC(N)=O)[C@]2(C)CC(N)=O
- GTP [GTP(4−)]: CHEBI:37565; formula C10H12N5O14P3, charge -4; SMILES Nc1nc2c(ncn2[C@@H]2O[C@H](COP(=O)([O-])OP(=O)([O-])OP(=O)([O-])[O-])[C@@H](O)[C@H]2O)c(=O)[nH]1
Right side:
- adenosylcob(III)inamide phosphate [adenosylcobinamide phosphate(1−)]: CHEBI:58502; formula C58H83CoN16O14P, charge -1; SMILES CC1=C2N3[C@H]([C@H](CC(N)=O)[C@@]2(C)CCC(=O)NC[C@@H](C)OP(=O)([O-])[O-])[C@]2(C)[N+]4=C(C(C)=C5[N+]6=C(C=C7[N+](=C1[C@@H](CCC(N)=O)C7(C)C)[Co-2]364C[C@H]1O[C@@H](n3cnc4c(N)ncnc43)[C@H](O)[C@@H]1O)[C@@H](CCC(N)=O)[C@]5(C)CC(N)=O)[C@@H](CCC(N)=O)[C@]2(C)CC(N)=O
- GDP [GDP(3−)]: CHEBI:58189; formula C10H12N5O11P2, charge -3; SMILES Nc1nc2c(ncn2[C@@H]2O[C@H](COP(=O)([O-])OP(=O)([O-])[O-])[C@@H](O)[C@H]2O)c(=O)[nH]1
- H(+) [hydron]: CHEBI:15378; formula H, charge 1; SMILES [H+]
Reaction SMILES (left to right): [H][C@@]12[C@H](CC(N)=O)[C@@](C)(CCC(=O)NC[C@@H](C)O)/C3=C(\C)C4=[N+]5/C(=C\C6=[N+]7/C(=C(C)\C8=[N+](\[C@]1(C)[C@@](C)(CC(N)=O)[C@@H]8CCC(N)=O)[Co-2]57(C[C@H]1O[C@@H](N5/C=N\C7=C5N=CN=C7N)[C@H](O)[C@@H]1O)N32)[C@@](C)(CC(N)=O)[C@@H]6CCC(N)=O)C(C)(C)[C@@H]4CCC(N)=O.NC1=NC2=C(N=CN2[C@@H]2O[C@H](COP(=O)([O-])OP(=O)([O-])OP(=O)([O-])[O-])[C@@H](O)[C@H]2O)C(=O)N1>>C/C1=C2/N3[C@H]([C@H](CC(N)=O)[C@@]2(C)CCC(=O)NC[C@@H](C)OP(=O)([O-])[O-])[C@]2(C)/[N+]4=C(C(/C)=C5\[N+]6=C(/C=C7\[N+](=C1[C@@H](CCC(N)=O)C7(C)C)[Co-2]364C[C@H]1O[C@@H](N3/C=N\C4=C3N=CN=C4N)[C@H](O)[C@@H]1O)[C@@H](CCC(N)=O)[C@]5(C)CC(N)=O)\[C@@H](CCC(N)=O)[C@]2(C)CC(N)=O.NC1=NC2=C(N=CN2[C@@H]2O[C@H](COP(=O)([O-])OP(=O)([O-])[O-])[C@@H](O)[C@H]2O)C(=O)N1.[H+]
Status: approved, chemically balanced.
Gene Ontology function: GO:0043752 adenosylcobinamide kinase activity
Cross-references: MetaCyc RXN-14063; KEGG R06558

Enzymes curated in Swiss-Prot (5 proteins, 5 organisms):
- Salmonella typhimurium (strain LT2 / SGSC1412 / ATCC 700720): cobU, Bifunctional adenosylcobalamin biosynthesis protein CobU (Q05599; experimental; PMID:10869342, PMID:7559521)
- Escherichia coli (strain K12): cobU, Bifunctional adenosylcobalamin biosynthesis protein CobU (P0AE76; by similarity)
- Escherichia coli O157:H7: cobU, Bifunctional adenosylcobalamin biosynthesis protein CobU (P0AE77; by similarity)
- Pseudomonas aeruginosa (strain ATCC 15692 / DSM 22644 / CIP 104116 / JCM 14847 / LMG 12228 / 1C / PRS 101 / PAO1): cobP, Bifunctional adenosylcobalamin biosynthesis protein CobP (Q9I466)
- Sinorhizobium sp: cobP, Bifunctional adenosylcobalamin biosynthesis protein CobP (P29931)

Literature: PMID:10529169, PMID:9601028, PMID:7559521
